Pathway: isopentenyl diphosphate biosynthesis via mevalonate pathway
Organism: Methanothrix thermoacetophila (strain DSM 6194 / JCM 14653 / NBRC 101360 / PT) (Methanosaeta thermophila)

Class: Isoprenoid biosynthesis

Member: Phosphomevalonate dehydratase small subunit, gene Mthe_0208, UniProt A0B5N2, EC 4.2.1.182
  (R)-5-phosphomevalonate => (2E)-3-methyl-5-phosphooxypent-2-enoate + H2O [RHEA:78975]
  Evidence for the pathway: by sequence model
